Organism: Bacillus subtilis subsp. subtilis str. 168
Source: Abasy Atlas
Method: natural decomposition of the regulatory network into locally independent modules

Genes:
- maeA
- maeN: Na(+)-malate symporter
- malR: RpiR family transcriptional regulator
- yflS: malate transporter YflS
- ywkB: transporter

Regulatory module: Module M96: malate metabolic process
Enriched processes: malate metabolic process (GO:0006108, q = 4.6e-02); sodium ion transport (GO:0006814, q = 2.7e-03); response to external stimulus (GO:0009605, q = 2.9e-02); transmembrane transport (GO:0055085, q = 2.5e-02)
